Rhoq (MGI:MGI:1931553)
Organism: Mus musculus
Type: Gene Ontology causal activity model

Annotated activities:
- Rhoq has GTPase activity [author statement supported by traceable reference: PMID 10967094]
- Rhoq acts causally upstream of or within regulation of cell shape [direct assay: PMID 10967094]
- Rhoq acts causally upstream of or within actin cytoskeleton organization [author statement supported by traceable reference: PMID 10967094]
- Rhoq has protein binding; input Cdc42ep1 [physical interaction: PMID 10490598]
- Rhoq has protein binding; input Cdc42ep4 [physical interaction: PMID 10490598]
- Rhoq has protein binding; input Cdc42ep3 [physical interaction: PMID 10490598]